# Enzymes (part 19 of 31)
KEGG BRITE hierarchy ko01000

[2. Transferases]
      K19477 PRKG2; cGMP-dependent protein kinase 2 [EC:2.7.11.12]
    2.7.11.13 protein kinase C
      K02677 PRKCA; classical protein kinase C alpha type [EC:2.7.11.13]
      K06068 PRKCD; novel protein kinase C delta type [EC:2.7.11.13]
      K06069 PRKCI; atypical protein kinase C iota type [EC:2.7.11.13]
      K06070 PKD; protein kinase D [EC:2.7.11.13]
      K06071 PKN1; serine/threonine-protein kinase N1 [EC:2.7.11.13]
      K18050 PRKCE; novel protein kinase C epsilon type [EC:2.7.11.13]
      K18051 PRKCH; novel protein kinase C eta type [EC:2.7.11.13]
      K18052 PRKCQ; novel protein kinase C theta type [EC:2.7.11.13]
      K18952 PRKCZ; atypical protein kinase C zeta type [EC:2.7.11.13]
      K19662 PRKCB; classical protein kinase C beta type [EC:2.7.11.13]
      K19663 PRKCG; classical protein kinase C gamma type [EC:2.7.11.13]
      K23691 PKN2; serine/threonine-protein kinase N2 [EC:2.7.11.13]
      K23692 PKN3; serine/threonine-protein kinase N3 [EC:2.7.11.13]
    2.7.11.14 rhodopsin kinase
      K00909 GRK1_7; rhodopsin kinase [EC:2.7.11.14]
    2.7.11.15 beta-adrenergic-receptor kinase
      K00910 ADRBK, GRK; beta-adrenergic-receptor kinase [EC:2.7.11.15]
    2.7.11.16 G-protein-coupled receptor kinase
      K08291 GRK4_5_6; G protein-coupled receptor kinase [EC:2.7.11.16]
    2.7.11.17 Ca2+/calmodulin-dependent protein kinase
      K00908 CAMKK1; calcium/calmodulin-dependent protein kinase kinase 1 [EC:2.7.11.17]
      K04515 CAMK2; calcium/calmodulin-dependent protein kinase (CaM kinase) II [EC:2.7.11.17]
      K05869 CAMK4; calcium/calmodulin-dependent protein kinase IV [EC:2.7.11.17]
      K07359 CAMKK2; calcium/calmodulin-dependent protein kinase kinase 2 [EC:2.7.11.17]
      K08794 CAMK1; calcium/calmodulin-dependent protein kinase I [EC:2.7.11.17]
      K08795 PNCK; pregnancy upregulated non-ubiquitously expressed CaM kinase [EC:2.7.11.17]
    2.7.11.18 myosin-light-chain kinase
      K00907 MYLK; myosin-light-chain kinase [EC:2.7.11.18]
    2.7.11.19 phosphorylase kinase
      K00871 PHKG; phosphorylase kinase gamma subunit [EC:2.7.11.19]
    2.7.11.20 elongation factor 2 kinase
      K08292 EEF2K; elongation factor 2 kinase [EC:2.7.11.20]
    2.7.11.21 polo kinase
      K06631 PLK1; polo-like kinase 1 [EC:2.7.11.21]
      K06660 CDC5; cell cycle serine/threonine-protein kinase CDC5/MSD2 [EC:2.7.11.21]
      K08861 PLK2; polo-like kinase 2 [EC:2.7.11.21]
      K08862 PLK3, CNK; polo-like kinase 3 [EC:2.7.11.21]
      K08863 PLK4; polo-like kinase 4 [EC:2.7.11.21]
    2.7.11.22 cyclin-dependent kinase
      K00916 CTK1; CTD kinase subunit alpha [EC:2.7.11.22 2.7.11.23]
      K02087 CDK1, CDC2; cyclin-dependent kinase 1 [EC:2.7.11.22 2.7.11.23]
      K02088 CDK3; cyclin-dependent kinase 3 [EC:2.7.11.22]
      K02089 CDK4; cyclin-dependent kinase 4 [EC:2.7.11.22]
      K02090 CDK5; cyclin-dependent kinase 5 [EC:2.7.11.22]
      K02091 CDK6; cyclin-dependent kinase 6 [EC:2.7.11.22]
      K02202 CDK7; cyclin-dependent kinase 7 [EC:2.7.11.22 2.7.11.23]
      K02206 CDK2; cyclin-dependent kinase 2 [EC:2.7.11.22]
      K02208 CDK8_11; cyclin-dependent kinase 8/11 [EC:2.7.11.22 2.7.11.23]
      K02211 CDK9; cyclin-dependent kinase 9 [EC:2.7.11.22 2.7.11.23]
      K02449 CDK10; cyclin-dependent kinase 10 [EC:2.7.11.22]
      K04563 CDC28, CDC2; cyclin-dependent kinase [EC:2.7.11.22]
      K06655 PHO85; negative regulator of the PHO system [EC:2.7.11.22]
      K06667 CAK1; serine/threonine-protein kinase CAK1 [EC:2.7.11.22]
      K07760 CDK; cyclin-dependent kinase [EC:2.7.11.22]
      K08817 CDK20, CCRK; cyclin-dependent kinase 20 [EC:2.7.11.22]
      K08818 CDC2L; cell division cycle 2-like [EC:2.7.11.22]
      K08819 CDK12_13; cyclin-dependent kinase 12/13 [EC:2.7.11.22 2.7.11.23]
      K08820 CDK16, PCTK1; cyclin-dependent kinase 16 [EC:2.7.11.22]
      K08821 CDK14, PFTK1; cyclin-dependent kinase 14 [EC:2.7.11.22]
      K08824 CDKL; cyclin-dependent kinase-like [EC:2.7.11.22]
      K08828 ICK; intestinal cell (MAK-like) kinase [EC:2.7.11.22]
      K08829 MAK; male germ cell-associated kinase [EC:2.7.11.22]
      K08830 RAGE, MOK; renal tumor antigen [EC:2.7.11.22]
      K15562 BUR1, SGV1; serine/threonine-protein kinase BUR1 [EC:2.7.11.22 2.7.11.23]
      K15594 CDK15, PFTK2; cyclin-dependent kinase 15 [EC:2.7.11.22]
      K15595 CDK17, PCTK2; cyclin-dependent kinase 17 [EC:2.7.11.22]
      K15596 CDK18, PCTK3; cyclin-dependent kinase 18 [EC:2.7.11.22]
    2.7.11.23 [RNA-polymerase]-subunit kinase
      K00916 CTK1; CTD kinase subunit alpha [EC:2.7.11.22 2.7.11.23]
      K02087 CDK1, CDC2; cyclin-dependent kinase 1 [EC:2.7.11.22 2.7.11.23]
      K02202 CDK7; cyclin-dependent kinase 7 [EC:2.7.11.22 2.7.11.23]
      K02208 CDK8_11; cyclin-dependent kinase 8/11 [EC:2.7.11.22 2.7.11.23]
      K02211 CDK9; cyclin-dependent kinase 9 [EC:2.7.11.22 2.7.11.23]
      K08819 CDK12_13; cyclin-dependent kinase 12/13 [EC:2.7.11.22 2.7.11.23]
      K15562 BUR1, SGV1; serine/threonine-protein kinase BUR1 [EC:2.7.11.22 2.7.11.23]
    2.7.11.24 mitogen-activated protein kinase
      K04371 ERK, MAPK1_3; mitogen-activated protein kinase 1/3 [EC:2.7.11.24]
      K04440 JNK; mitogen-activated protein kinase 8/9/10 (c-Jun N-terminal kinase) [EC:2.7.11.24]
      K04441 P38; p38 MAP kinase [EC:2.7.11.24]
      K04464 MAPK7; mitogen-activated protein kinase 7 [EC:2.7.11.24]
      K04468 NLK; nemo like kinase [EC:2.7.11.24]
      K06855 MAPK4_6; mitogen-activated protein kinase 4/6 [EC:2.7.11.24]
      K08293 SMK1; sporulation-specific mitogen-activated protein kinase SMK1 [EC:2.7.11.24]
      K14512 MPK6; mitogen-activated protein kinase 6 [EC:2.7.11.24]
      K19603 MAPK15; mitogen-activated protein kinase 15 [EC:2.7.11.24]
      K20535 MPK1_2; mitogen-activated protein kinase 1/2 [EC:2.7.11.24]
      K20536 MPK3; mitogen-activated protein kinase 3 [EC:2.7.11.24]
      K20537 MPK7_14; mitogen-activated protein kinase 7/14 [EC:2.7.11.24]
      K20538 MPK8; mitogen-activated protein kinase 8 [EC:2.7.11.24]
      K20600 MPK4; mitogen-activated protein kinase 4 [EC:2.7.11.24]
    2.7.11.25 mitogen-activated protein kinase kinase kinase
      K04415 MAP3K8, COT; mitogen-activated protein kinase kinase kinase 8 [EC:2.7.11.25]
      K04416 MAP3K1, MEKK1; mitogen-activated protein kinase kinase kinase 1 [EC:2.7.11.25]
      K04417 MAP3K9, MLK1; mitogen-activated protein kinase kinase kinase 9 [EC:2.7.11.25]
      K04418 MAP3K10, MLK2; mitogen-activated protein kinase kinase kinase 10 [EC:2.7.11.25]
      K04419 MAP3K11, MLK3; mitogen-activated protein kinase kinase kinase 11 [EC:2.7.11.25]
      K04420 MAP3K2, MEKK2; mitogen-activated protein kinase kinase kinase 2 [EC:2.7.11.25]
      K04421 MAP3K3, MEKK3; mitogen-activated protein kinase kinase kinase 3 [EC:2.7.11.25]
      K04422 MAP3K13, LZK; mitogen-activated protein kinase kinase kinase 13 [EC:2.7.11.25]
      K04423 MAP3K12, MUK; mitogen-activated protein kinase kinase kinase 12 [EC:2.7.11.25]
      K04424 ZAK, MLTK; sterile alpha motif and leucine zipper containing kinase AZK [EC:2.7.11.25]
      K04425 MAP3K6, ASK2; mitogen-activated protein kinase kinase kinase 6 [EC:2.7.11.25]
      K04426 MAP3K5, ASK1; mitogen-activated protein kinase kinase kinase 5 [EC:2.7.11.25]
      K04427 MAP3K7, TAK1; mitogen-activated protein kinase kinase kinase 7 [EC:2.7.11.25]
      K04428 MAP3K4, MEKK4; mitogen-activated protein kinase kinase kinase 4 [EC:2.7.11.25]
      K04466 MAP3K14, NIK; mitogen-activated protein kinase kinase kinase 14 [EC:2.7.11.25]
      K11228 STE11; mitogen-activated protein kinase kinase kinase [EC:2.7.11.25]
      K11229 BCK1; mitogen-activated protein kinase kinase kinase [EC:2.7.11.25]
      K11230 SSK2; mitogen-activated protein kinase kinase kinase [EC:2.7.11.25]
      K13414 MEKK1; mitogen-activated protein kinase kinase kinase 1 [EC:2.7.11.25]
      K13986 MAP3K15; mitogen-activated protein kinase kinase kinase 15 [EC:2.7.11.25]
      K17533 MAP3K19, YSK4; mitogen-activated protein kinase kinase kinase 19 [EC:2.7.11.25]
      K17534 MLK4, KIAA1804; mitogen-activated protein kinase kinase kinase MLK4 [EC:2.7.11.25]
      K20605 MEKK2; mitogen-activated protein kinase kinase kinase 2 [EC:2.7.11.25]
      K20606 ANP1; mitogen-activated protein kinase kinase kinase ANP1 [EC:2.7.11.25]
      K20717 YDA; mitogen-activated protein kinase kinase kinase YODA [EC:2.7.11.25]
    2.7.11.26 tau-protein kinase
      K03083 GSK3B; glycogen synthase kinase 3 beta [EC:2.7.11.26]
      K05960 E2.7.11.26; tau-protein kinase [EC:2.7.11.26]
      K08815 TTBK; tau tubulin kinase [EC:2.7.11.26]
      K08822 GSK3A; glycogen synthase kinase 3 alpha [EC:2.7.11.26]
    2.7.11.28 tropomyosin kinase
    2.7.11.29 low-density-lipoprotein receptor kinase
    2.7.11.30 receptor protein serine/threonine kinase
      K04388 TGFBR2; TGF-beta receptor type-2 [EC:2.7.11.30]
      K04670 ACVR2A; activin receptor type-2A [EC:2.7.11.30]
      K04671 BMPR2; bone morphogenetic protein receptor type-2 [EC:2.7.11.30]
      K04672 AMHR2; anti-mullerian hormone receptor type-2 [EC:2.7.11.30]
      K04673 BMPR1A, ALK3, CD292; bone morphogenetic protein receptor type-1A [EC:2.7.11.30]
      K04674 TGFBR1, ALK5; TGF-beta receptor type-1 [EC:2.7.11.30]
      K04675 ACVR1, ALK2; activin receptor type-1 [EC:2.7.11.30]
      K13567 ACVR1B, ALK4; activin receptor type-1B [EC:2.7.11.30]
      K13568 ACVR1C, ALK7; activin receptor type-1C [EC:2.7.11.30]
      K13578 BMPR1B, ALK6, CDw293; bone morphogenetic protein receptor type-1B [EC:2.7.11.30]
      K13594 ACVRL1, ALK1; activin receptor-like kinase 1 [EC:2.7.11.30]
      K13596 ACVR2B; activin receptor type-2B [EC:2.7.11.30]
    2.7.11.31 [hydroxymethylglutaryl-CoA reductase (NADPH)] kinase
      K07198 PRKAA, AMPK; 5'-AMP-activated protein kinase, catalytic alpha subunit [EC:2.7.11.31]
    2.7.11.32 [pyruvate, phosphate dikinase] kinase
      K20115 RP; [pyruvate, phosphate dikinase]-phosphate phosphotransferase / [pyruvate, phosphate dikinase] kinase [EC:2.7.4.27 2.7.11.32]
    2.7.11.33 [pyruvate, water dikinase] kinase
      K09773 ppsR; [pyruvate, water dikinase]-phosphate phosphotransferase / [pyruvate, water dikinase] kinase [EC:2.7.4.28 2.7.11.33]
    2.7.11.34 NEK6-subfamily protein kinase
      K20875 NEK6; serine/threonine-protein kinase Nek6 [EC:2.7.11.34]
      K20876 NEK7; serine/threonine-protein kinase Nek7 [EC:2.7.11.34]
    2.7.11.35 CRIK-subfamily protein kinase
      K16308 CIT; citron Rho-interacting kinase [EC:2.7.11.35]
    2.7.11.36 MASTL-subfamily protein kinase
      K12767 RIM15; serine/threonine-protein kinase RIM15 [EC:2.7.11.36]
      K16309 MASTL, GW; serine/threonine-protein kinase greatwall [EC:2.7.11.36]
    2.7.11.37 MAST-subfamily protein kinase
      K08789 MAST, IREH1; MAST-subfamily protein kinase [EC:2.7.11.37]
    2.7.11.38 NEK9 subfamily protein kinase
      K20878 NEK9, NERCC1; serine/threonine-protein kinase Nek9 [EC:2.7.11.38]
    2.7.11.39 ROCK-subfamily protein kinase
      K04514 ROCK1; Rho-associated protein kinase 1 [EC:2.7.11.39]
      K17388 ROCK2; Rho-associated protein kinase 2 [EC:2.7.11.39]
  2.7.12 Dual-specificity kinases (those acting on Ser/Thr and Tyr residues)
    2.7.12.1 dual-specificity kinase
      K08287 E2.7.12.1; dual-specificity kinase [EC:2.7.12.1]
      K08823 CLK2_3; dual specificity protein kinase CLK2/3 [EC:2.7.12.1]
      K08825 DYRK1; dual specificity tyrosine-phosphorylation-regulated kinase 1 [EC:2.7.12.1]
      K08841 TESK1; testis-specific kinase 1 [EC:2.7.12.1]
      K08842 TESK2; testis-specific kinase 2 [EC:2.7.12.1]
      K08866 TTK, MPS1; serine/threonine-protein kinase TTK/MPS1 [EC:2.7.12.1]
      K16288 DSTYK, RIPK5; dual serine/threonine and tyrosine protein kinase [EC:2.7.12.1]
      K18669 DYRK2_3_4; dual specificity tyrosine-phosphorylation-regulated kinase 2/3/4 [EC:2.7.12.1]
      K18670 YAK1; dual specificity protein kinase YAK1 [EC:2.7.12.1]
      K23561 CLK1_4; dual specificity protein kinase CLK1/4 [EC:2.7.12.1]
    2.7.12.2 mitogen-activated protein kinase kinase
      K04368 MAP2K1, MEK1; mitogen-activated protein kinase kinase 1 [EC:2.7.12.2]
      K04369 MAP2K2, MEK2; mitogen-activated protein kinase kinase 2 [EC:2.7.12.2]
      K04430 MAP2K4, MKK4; mitogen-activated protein kinase kinase 4 [EC:2.7.12.2]
      K04431 MAP2K7, MKK7; mitogen-activated protein kinase kinase 7 [EC:2.7.12.2]
      K04432 MAP2K3, MKK3; mitogen-activated protein kinase kinase 3 [EC:2.7.12.2]
      K04433 MAP2K6, MKK6; mitogen-activated protein kinase kinase 6 [EC:2.7.12.2]
      K04463 MAP2K5, MEK5; mitogen-activated protein kinase kinase 5 [EC:2.7.12.2]
      K08294 MKK1_2; mitogen-activated protein kinase kinase [EC:2.7.12.2]
      K08865 PBK; PDZ-binding kinase [EC:2.7.12.2]
      K11226 STE7; mitogen-activated protein kinase kinase [EC:2.7.12.2]
      K11227 PBS2; mitogen-activated protein kinase kinase [EC:2.7.12.2]
      K13413 MKK4_5; mitogen-activated protein kinase kinase 4/5 [EC:2.7.12.2]
      K19763 JKK1; dual specificity mitogen-activated protein kinase kinase JKK-1 [EC:2.7.12.2]
      K20602 MEK1, MKK1; mitogen-activated protein kinase kinase 1 [EC:2.7.12.2]
      K20603 MKK2; mitogen-activated protein kinase kinase 2 [EC:2.7.12.2]
      K20604 MKK9; mitogen-activated protein kinase kinase 9 [EC:2.7.12.2]
      K20607 MKK3; mitogen-activated protein kinase kinase 3 [EC:2.7.12.2]
  2.7.13 Protein-histidine kinases
    2.7.13.1 protein-histidine pros-kinase
    2.7.13.2 protein-histidine tele-kinase
    2.7.13.3 histidine kinase
      K00936 pdtaS; two-component system, sensor histidine kinase PdtaS [EC:2.7.13.3]
      K02476 K02476; two-component system, CitB family, sensor kinase [EC:2.7.13.3]
      K02478 K02478; two-component system, LytTR family, sensor kinase [EC:2.7.13.3]
      K02480 K02480; two-component system, NarL family, sensor kinase [EC:2.7.13.3]
      K02482 flgS; two-component system, NtrC family, sensor kinase [EC:2.7.13.3]
      K02484 K02484; two-component system, OmpR family, sensor kinase [EC:2.7.13.3]
      K02486 K02486; two-component system, sensor kinase [EC:2.7.13.3]
      K02489 hk1; two-component system, glycerol uptake and utilization sensor kinase [EC:2.7.13.3]
      K02491 kinA; two-component system, sporulation sensor kinase A [EC:2.7.13.3]
      K02668 pilS, pehS; two-component system, NtrC family, sensor histidine kinase PilS [EC:2.7.13.3]
      K03407 cheA; two-component system, chemotaxis family, sensor kinase CheA [EC:2.7.13.3]
      K07636 phoR; two-component system, OmpR family, phosphate regulon sensor histidine kinase PhoR [EC:2.7.13.3]
      K07637 phoQ; two-component system, OmpR family, sensor histidine kinase PhoQ [EC:2.7.13.3]
      K07638 envZ; two-component system, OmpR family, osmolarity sensor histidine kinase EnvZ [EC:2.7.13.3]
      K07639 rstB; two-component system, OmpR family, sensor histidine kinase RstB [EC:2.7.13.3]
      K07640 cpxA; two-component system, OmpR family, sensor histidine kinase CpxA [EC:2.7.13.3]
      K07641 creC; two-component system, OmpR family, sensor histidine kinase CreC [EC:2.7.13.3]
      K07642 baeS, smeS; two-component system, OmpR family, sensor histidine kinase BaeS [EC:2.7.13.3]
      K07643 basS; two-component system, OmpR family, sensor histidine kinase BasS [EC:2.7.13.3]
      K07644 cusS, copS, silS; two-component system, OmpR family, heavy metal sensor histidine kinase CusS [EC:2.7.13.3]
      K07645 qseC; two-component system, OmpR family, sensor histidine kinase QseC [EC:2.7.13.3]
      K07646 kdpD; two-component system, OmpR family, sensor histidine kinase KdpD [EC:2.7.13.3]
      K07647 torS; two-component system, OmpR family, sensor histidine kinase TorS [EC:2.7.13.3]
      K07648 arcB; two-component system, OmpR family, aerobic respiration control sensor histidine kinase ArcB [EC:2.7.13.3]
      K07649 tctE; two-component system, OmpR family, sensor histidine kinase TctE [EC:2.7.13.3]
      K07650 cssS; two-component system, OmpR family, sensor histidine kinase CssS [EC:2.7.13.3]
      K07651 resE; two-component system, OmpR family, sensor histidine kinase ResE [EC:2.7.13.3]
      K07652 vicK; two-component system, OmpR family, sensor histidine kinase VicK [EC:2.7.13.3]
      K07653 mprB; two-component system, OmpR family, sensor histidine kinase MprB [EC:2.7.13.3]
      K07654 mtrB; two-component system, OmpR family, sensor histidine kinase MtrB [EC:2.7.13.3]
      K07655 prrB; two-component system, OmpR family, sensor histidine kinase PrrB [EC:2.7.13.3]
      K07656 trcS; two-component system, OmpR family, sensor histidine kinase TrcS [EC:2.7.13.3]
      K07673 narX; two-component system, NarL family, nitrate/nitrite sensor histidine kinase NarX [EC:2.7.13.3]
      K07674 narQ; two-component system, NarL family, nitrate/nitrite sensor histidine kinase NarQ [EC:2.7.13.3]
      K07675 uhpB; two-component system, NarL family, sensor histidine kinase UhpB [EC:2.7.13.3]
      K07676 rcsD; two-component system, NarL family, sensor histidine kinase RcsD [EC:2.7.13.3]
      K07677 rcsC; two-component system, NarL family, capsular synthesis sensor histidine kinase RcsC [EC:2.7.13.3]
      K07678 barA, gacS, varS; two-component system, NarL family, sensor histidine kinase BarA [EC:2.7.13.3]
      K07679 evgS, bvgS; two-component system, NarL family, sensor histidine kinase EvgS [EC:2.7.13.3]
      K07680 comP; two-component system, NarL family, sensor histidine kinase ComP [EC:2.7.13.3]
      K07681 vraS; two-component system, NarL family, vancomycin resistance sensor histidine kinase VraS [EC:2.7.13.3]
      K07682 devS; two-component system, NarL family, sensor histidine kinase DevS [EC:2.7.13.3]
      K07683 nreB; two-component system, NarL family, sensor histidine kinase NreB [EC:2.7.13.3]
      K07697 kinB; two-component system, sporulation sensor kinase B [EC:2.7.13.3]
      K07698 kinC; two-component system, sporulation sensor kinase C [EC:2.7.13.3]
      K07700 dpiB, citA; two-component system, CitB family, cit operon sensor histidine kinase CitA [EC:2.7.13.3]
      K07701 dcuS; two-component system, CitB family, sensor histidine kinase DcuS [EC:2.7.13.3]
      K07704 lytS; two-component system, LytTR family, sensor histidine kinase LytS [EC:2.7.13.3]
      K07706 agrC, blpH, fsrC; two-component system, LytTR family, sensor histidine kinase AgrC [EC:2.7.13.3]
      K07708 glnL, ntrB; two-component system, NtrC family, nitrogen regulation sensor histidine kinase GlnL [EC:2.7.13.3]
      K07709 zraS, hydH; two-component system, NtrC family, sensor histidine kinase HydH [EC:2.7.13.3]
      K07710 atoS; two-component system, NtrC family, sensor histidine kinase AtoS [EC:2.7.13.3]
      K07711 glrK, qseE; two-component system, NtrC family, sensor histidine kinase GlrK [EC:2.7.13.3]
      K07716 pleC; two-component system, cell cycle sensor histidine kinase PleC [EC:2.7.13.3]
      K07717 glnK; two-component system, sensor histidine kinase GlnK [EC:2.7.13.3]
      K07718 yesM; two-component system, sensor histidine kinase YesM [EC:2.7.13.3]
      K07768 senX3; two-component system, OmpR family, sensor histidine kinase SenX3 [EC:2.7.13.3]
      K07769 nblS, dfr, dspA, hik33; two-component system, OmpR family, sensor histidine kinase NblS [EC:2.7.13.3]
      K07777 degS; two-component system, NarL family, sensor histidine kinase DegS [EC:2.7.13.3]
      K07778 desK; two-component system, NarL family, sensor histidine kinase DesK [EC:2.7.13.3]
      K08082 algZ; two-component system, LytTR family, sensor histidine kinase AlgZ [EC:2.7.13.3]
      K08475 pgtB; two-component system, NtrC family, phosphoglycerate transport system sensor histidine kinase PgtB [EC:2.7.13.3]
      K08479 sasA; two-component system, OmpR family, clock-associated histidine kinase SasA [EC:2.7.13.3]
      K10125 dctB; two-component system, NtrC family, C4-dicarboxylate transport sensor histidine kinase DctB [EC:2.7.13.3]
      K10681 saeS; two-component system, OmpR family, sensor histidine kinase SaeS [EC:2.7.13.3]
      K10715 rpfC; two-component system, sensor histidine kinase RpfC [EC:2.7.13.3]
      K10819 E2.7.13.3; histidine kinase [EC:2.7.13.3]
      K10909 luxQ; two-component system, autoinducer 2 sensor kinase/phosphatase LuxQ [EC:2.7.13.3 3.1.3.-]
      K10916 cqsS; two-component system, CAI-1 autoinducer sensor kinase/phosphatase CqsS [EC:2.7.13.3 3.1.3.-]
      K10942 flrB, fleS, flaL; two-component system, sensor histidine kinase FlrB [EC:2.7.13.3]
      K11231 SLN1; osomolarity two-component system, sensor histidine kinase SLN1 [EC:2.7.13.3]
      K11328 nrsS, rppB; two-component system, OmpR family, Ni(II)-sensor and/or redox sensor kinase NrsS [EC:2.7.13.3]
      K11354 cph1; two-component system, chemotaxis family, sensor kinase Cph1 [EC:2.7.13.3]
      K11356 cikA; two-component system, sensor histidine kinase and response regulator [EC:2.7.13.3]
      K11357 divJ; two-component system, cell cycle sensor histidine kinase DivJ [EC:2.7.13.3]
      K11383 kinB; two-component system, NtrC family, sensor histidine kinase KinB [EC:2.7.13.3]
      K11520 manS; two-component system, OmpR family, manganese sensing sensor histidine kinase [EC:2.7.13.3]
      K11527 K11527; two-component system, sensor histidine kinase and response regulator [EC:2.7.13.3]
      K11614 yufL, malK; two-component system, CitB family, sensor histidine kinase MalK [EC:2.7.13.3]
      K11617 liaS; two-component system, NarL family, sensor histidine kinase LiaS [EC:2.7.13.3]
      K11623 ydfH; two-component system, NarL family, sensor histidine kinase YdfH [EC:2.7.13.3]
      K11629 bceS; two-component system, OmpR family, bacitracin resistance sensor histidine kinase BceS [EC:2.7.13.3]
      K11633 yxdK; two-component system, OmpR family, sensor histidine kinase YxdK [EC:2.7.13.3]
      K11637 citS; two-component system, CitB family, sensor histidine kinase CitS [EC:2.7.13.3]
      K11640 natK; two-component system, LytTR family, sensor histidine kinase NatK [EC:2.7.13.3]
      K11691 K11691, dctS; two-component system, CitB family, sensor histidine kinase DctS [EC:2.7.13.3]
      K11711 dctS; two-component system, LuxR family, sensor histidine kinase DctS [EC:2.7.13.3]
      K12294 comD; two-component system, LytTR family, sensor histidine kinase ComD [EC:2.7.13.3]
      K13040 ttrS; two-component system, LuxR family, sensor histidine kinase TtrS [EC:2.7.13.3]
      K13532 kinD; two-component system, sporulation sensor kinase D [EC:2.7.13.3]
      K13533 kinE; two-component system, sporulation sensor kinase E [EC:2.7.13.3]
      K13587 cckA; two-component system, cell cycle sensor histidine kinase and response regulator CckA [EC:2.7.13.3]
      K13598 ntrY; two-component system, NtrC family, nitrogen regulation sensor histidine kinase NtrY [EC:2.7.13.3]
      K14489 AHK2_3_4; arabidopsis histidine kinase 2/3/4 (cytokinin receptor) [EC:2.7.13.3]
      K14980 chvG; two-component system, OmpR family, sensor histidine kinase ChvG [EC:2.7.13.3]
      K14982 ciaH; two-component system, OmpR family, sensor histidine kinase CiaH [EC:2.7.13.3]
      K14986 fixL; two-component system, LuxR family, sensor kinase FixL [EC:2.7.13.3]
      K15011 regB, regS, actS; two-component system, sensor histidine kinase RegB [EC:2.7.13.3]
      K15850 luxN; two-component system, autoinducer 1 sensor kinase/phosphatase LuxN [EC:2.7.13.3 3.1.3.-]
      K17060 aauS; two-component system, sensor histidine kinase AauS [EC:2.7.13.3]
      K18072 parS; two-component system, OmpR family, sensor kinase ParS [EC:2.7.13.3]
      K18143 adeS; two-component system, OmpR family, sensor histidine kinase AdeS [EC:2.7.13.3]
      K18345 vanSB, vanS, vanSD; two-component system, OmpR family, sensor histidine kinase VanS [EC:2.7.13.3]
      K18350 vanSC, vanSE, vanSG; two-component system, OmpR family, sensor histidine kinase VanS [EC:2.7.13.3]
      K18351 vanSAc; two-component system, OmpR family, sensor histidine kinase VanS [EC:2.7.13.3]
      K18940 arlS; two-component system, OmpR family, sensor histidine kinase ArlS [EC:2.7.13.3]
      K18986 ihk; two-component system, OmpR family, sensor kinase Ihk [EC:2.7.13.3]
      K19077 graS; two-component system, OmpR family, sensor histidine kinase GraS [EC:2.7.13.3]
      K19081 braS, bceS; two-component system, OmpR family, sensor histidine kinase BraS/BceS [EC:2.7.13.3]
      K19609 pfeS, pirS; two-component system, OmpR family, sensor histidine kinase PfeS [EC:2.7.13.3]
      K19616 fitF; two-component system, sensor histidine kinase and response regulator FitF [EC:2.7.13.3]
      K19621 phcS; two-component system, sensor histidine kinase PhcS [EC:2.7.13.3]
      K19661 hupT, hoxJ; two-component system, NtrC family, sensor histidine kinase HupT/HoxJ [EC:2.7.13.3]
      K19690 CHK1; osomolarity two-component system, sensor histidine kinase CHK1 [EC:2.7.13.3]
      K19691 NIK1, TCSC; osomolarity two-component system, sensor histidine kinase NIK1 [EC:2.7.13.3]
      K19692 TCSA; osomolarity two-component system, sensor histidine kinase TcsA [EC:2.7.13.3]
      K20263 fusK; two-component system, NarL family, sensor histidine kinase FusK [EC:2.7.13.3]
      K20339 agrC2; two-component system, LytTR family, sensor histidine kinase AgrC2 [EC:2.7.13.3]
      K20487 nisK, spaK; two-component system, OmpR family, lantibiotic biosynthesis sensor histidine kinase NisK/SpaK [EC:2.7.13.3]
      K20973 sagS; two-component system, sensor histidine kinase SagS [EC:2.7.13.3]
      K20974 K20974; two-component system, sensor histidine kinase [EC:2.7.13.3]
      K20975 K20975; two-component system, sensor histidine kinase [EC:2.7.13.3]
      K25212 hptS; two-component system, sensor histidine kinase HptS [EC:2.7.13.3]
      K27076 pprA; two-component system, NarL family, sensor histidine kinase PprA [EC:2.7.13.3]
      K27105 dosT; two-component system, NarL family, sensor histidine kinase DosT [EC:2.7.13.3]
      K27882 btsS; two-component system, LytTR family, low-concentration pyruvate sensor kinase [EC:2.7.13.3]
      K27884 pyrS; two-component system, LytTR family, high-concentration pyruvate sensor kinase [EC:2.7.13.3]
      K29137 qarB; two-component system, OmpR family, sensor histidine kinase QarB [EC:2.7.13.3]
      K29146 hprS; two-component system, OmpR family, sensor histidine kinase HprS [EC:2.7.13.3]
      K29154 hssS; two-component system, OmpR family, heme sensor histidine kinase HssS [EC:2.7.13.3]
      K29156 crdS; two-component system, OmpR family, copper resistance sensor histidine kinase CrdS [EC:2.7.13.3]
      K29209 K29209; two component system, OmpR family, neurotoxin gene cluster sensor histidine kinase [EC:2.7.13.3]
  2.7.14 Protein-arginine kinases
    2.7.14.1 protein arginine kinase
      K19405 mcsB; protein arginine kinase [EC:2.7.14.1]
  2.7.99 Other protein kinases
    2.7.99.1 triphosphate---protein phosphotransferase
2.8 Transferring sulfur-containing groups
  2.8.1 Sulfurtransferases
    2.8.1.1 thiosulfate sulfurtransferase
      K01011 TST, MPST, sseA; thiosulfate/3-mercaptopyruvate sulfurtransferase [EC:2.8.1.1 2.8.1.2]
      K02439 glpE; thiosulfate sulfurtransferase [EC:2.8.1.1]
      K03972 pspE; thiosulfate sulfurtransferase [EC:2.8.1.1]
    2.8.1.2 3-mercaptopyruvate sulfurtransferase
      K01011 TST, MPST, sseA; thiosulfate/3-mercaptopyruvate sulfurtransferase [EC:2.8.1.1 2.8.1.2]
    2.8.1.3 thiosulfate---thiol sulfurtransferase
    2.8.1.4 tRNA uracil 4-sulfurtransferase
      K03151 thiI; tRNA uracil 4-sulfurtransferase [EC:2.8.1.4]
    2.8.1.5 thiosulfate---dithiol sulfurtransferase
    2.8.1.6 biotin synthase
      K01012 bioB; biotin synthase [EC:2.8.1.6]
    2.8.1.7 cysteine desulfurase
      K04487 iscS, NFS1; cysteine desulfurase [EC:2.8.1.7]
      K11717 sufS; cysteine desulfurase / selenocysteine lyase [EC:2.8.1.7 4.4.1.16]
    2.8.1.8 lipoyl synthase
      K03644 lipA, LIAS, LIP1, LIP5; lipoyl synthase [EC:2.8.1.8]
    2.8.1.9 molybdenum cofactor sulfurtransferase
      K15631 ABA3; molybdenum cofactor sulfurtransferase [EC:2.8.1.9]
    2.8.1.10 thiazole synthase
      K03149 thiG; thiazole synthase [EC:2.8.1.10]
    2.8.1.11 molybdopterin synthase sulfurtransferase
      K11996 MOCS3, UBA4; adenylyltransferase and sulfurtransferase [EC:2.7.7.80 2.8.1.11]
      K21028 ynjE; molybdopterin synthase sulfurtransferase [EC:2.8.1.11]
      K21147 moeZR, moeBR; sulfur-carrier protein adenylyltransferase/sulfurtransferase [EC:2.7.7.80 2.7.7.- 2.8.1.11 2.8.1.-]
    2.8.1.12 molybdopterin synthase
      K03635 MOCS2B, moaE; molybdopterin synthase catalytic subunit [EC:2.8.1.12]
      K21142 moaX; MoaE-MoaD fusion protein [EC:2.8.1.12]
    2.8.1.13 tRNA-uridine 2-sulfurtransferase
      K00566 mnmA, trmU; tRNA-uridine 2-sulfurtransferase [EC:2.8.1.13]
    2.8.1.14 tRNA-5-taurinomethyluridine 2-sulfurtransferase
      K21027 TRMU, SLM3; tRNA-5-taurinomethyluridine 2-sulfurtransferase [EC:2.8.1.14]
    2.8.1.15 tRNA-5-methyluridine54 2-sulfurtransferase
      K21947 ttuA; tRNA-5-methyluridine54 2-sulfurtransferase [EC:2.8.1.15]
    2.8.1.16 L-aspartate semialdehyde sulfurtransferase
      K23975 E2.8.1.16; L-aspartate semialdehyde sulfurtransferase [EC:2.8.1.16]
    2.8.1.17 sulfoacetaldehyde sulfurtransferase
      K28715 comF; sulfoacetaldehyde sulfurtransferase [EC:2.8.1.17]
  2.8.2 Sulfotransferases
    2.8.2.1 aryl sulfotransferase
      K01014 SULT1A; aryl sulfotransferase [EC:2.8.2.1]
    2.8.2.2 alcohol sulfotransferase
      K01015 SULT2B; alcohol sulfotransferase [EC:2.8.2.2]
    2.8.2.3 amine sulfotransferase
      K16949 SULT3A; amine sulfotransferase [EC:2.8.2.3]
    2.8.2.4 estrone sulfotransferase
      K01016 SULT1E1, STE; estrone sulfotransferase [EC:2.8.2.4]
    2.8.2.5 chondroitin 4-sulfotransferase
      K01017 CHST11; chondroitin 4-sulfotransferase 11 [EC:2.8.2.5]
      K04742 CHST12; chondroitin 4-sulfotransferase 12 [EC:2.8.2.5]
      K07779 CHST13; chondroitin 4-sulfotransferase 13 [EC:2.8.2.5]
    2.8.2.6 choline sulfotransferase
    2.8.2.7 UDP-N-acetylgalactosamine-4-sulfate sulfotransferase
    2.8.2.8 [heparan sulfate]-glucosamine N-sulfotransferase
      K02576 NDST1; heparan sulfate N-deacetylase/N-sulfotransferase NDST1 [EC:3.5.1.- 2.8.2.8]
      K02577 NDST2; heparan sulfate N-deacetylase/N-sulfotransferase NDST2 [EC:3.5.1.- 2.8.2.8]
      K02578 NDST3; heparan sulfate N-deacetylase/N-sulfotransferase NDST3 [EC:3.5.1.- 2.8.2.8]
      K02579 NDST4; heparan sulfate N-deacetylase/N-sulfotransferase NDST4 [EC:3.5.1.- 2.8.2.8]
    2.8.2.9 tyrosine-ester sulfotransferase
    2.8.2.10 Renilla-luciferin sulfotransferase
    2.8.2.11 galactosylceramide sulfotransferase
      K01019 GAL3ST1; galactosylceramide sulfotransferase [EC:2.8.2.11]
    2.8.2.13 psychosine sulfotransferase
    2.8.2.14 bile-salt sulfotransferase
      K11822 SULT2A; bile-salt sulfotransferase [EC:2.8.2.14]
    2.8.2.15 steroid sulfotransferase
    2.8.2.16 thiol sulfotransferase
    2.8.2.17 chondroitin 6-sulfotransferase
      K01020 CHST3; chondroitin 6-sulfotransferase 3 [EC:2.8.2.17]
      K04743 CHST7; chondroitin 6-sulfotransferase 7 [EC:2.8.2.17]
    2.8.2.18 cortisol sulfotransferase
    2.8.2.19 triglucosylalkylacylglycerol sulfotransferase
    2.8.2.20 protein-tyrosine sulfotransferase
      K01021 TPST; protein-tyrosine sulfotransferase [EC:2.8.2.20]
      K22218 TPST; protein-tyrosine sulfotransferase [EC:2.8.2.20]
    2.8.2.21 keratan sulfotransferase
      K01022 CHST1; keratan sulfate 6-sulfotransferase 1 [EC:2.8.2.21]
    2.8.2.22 aryl-sulfate sulfotransferase
      K01023 assT; arylsulfate sulfotransferase [EC:2.8.2.22]
    2.8.2.23 [heparan sulfate]-glucosamine 3-sulfotransferase 1
      K01024 HS3ST1; [heparan sulfate]-glucosamine 3-sulfotransferase 1 [EC:2.8.2.23]
      K08104 HS3ST5; [heparan sulfate]-glucosamine 3-sulfotransferase 5 [EC:2.8.2.23]
    2.8.2.24 aromatic desulfoglucosinolate sulfotransferase
      K11821 ST5A, SOT16; aromatic desulfoglucosinolate sulfotransferase [EC:2.8.2.24]
    2.8.2.25 flavonol 3-sulfotransferase
      K13270 E2.8.2.25; flavonol 3-sulfotransferase [EC:2.8.2.25]
    2.8.2.26 quercetin-3-sulfate 3'-sulfotransferase
    2.8.2.27 quercetin-3-sulfate 4'-sulfotransferase
      K13271 E2.8.2.27; flavonol 4'-sulfotransferase [EC:2.8.2.27]
    2.8.2.28 quercetin-3,3'-bissulfate 7-sulfotransferase
    2.8.2.29 [heparan sulfate]-glucosamine 3-sulfotransferase 2
      K07808 HS3ST2; [heparan sulfate]-glucosamine 3-sulfotransferase 2 [EC:2.8.2.29]
    2.8.2.30 [heparan sulfate]-glucosamine 3-sulfotransferase 3
      K07809 HS3ST3; [heparan sulfate]-glucosamine 3-sulfotransferase 3 [EC:2.8.2.30]
    2.8.2.31 petromyzonol sulfotransferase
    2.8.2.32 scymnol sulfotransferase
    2.8.2.33 N-acetylgalactosamine 4-sulfate 6-O-sulfotransferase
      K08106 CHST15; N-acetylgalactosamine 4-sulfate 6-O-sulfotransferase [EC:2.8.2.33]
    2.8.2.34 glycochenodeoxycholate sulfotransferase
    2.8.2.35 dermatan 4-sulfotransferase
      K08105 D4ST1; dermatan 4-sulfotransferase 1 [EC:2.8.2.35]
    2.8.2.36 desulfo-A47934 sulfotransferase
      K21015 staL; desulfo-A47934 sulfotransferase [EC:2.8.2.36]
    2.8.2.37 trehalose 2-sulfotransferase
      K21014 stf0; trehalose 2-sulfotransferase [EC:2.8.2.37]
    2.8.2.38 aliphatic desulfoglucosinolate sulfotransferase
      K22321 ST5B_C, SOT18_17; aliphatic desulfoglucosinolate sulfotransferase [EC:2.8.2.38]
    2.8.2.39 hydroxyjasmonate sulfotransferase
      K22312 ST2A, SOT15; hydroxyjasmonate sulfotransferase [EC:2.8.2.39]
    2.8.2.40 omega-hydroxy-beta-dihydromenaquinone-9 sulfotransferase
      K22905 stf3; omega-hydroxy-beta-dihydromenaquinone-9 sulfotransferase [EC:2.8.2.40]
  2.8.3 CoA-transferases
    2.8.3.1 propionate CoA-transferase
      K01026 pct; propionate CoA-transferase [EC:2.8.3.1]
    2.8.3.2 oxalate CoA-transferase
    2.8.3.3 malonate CoA-transferase
    2.8.3.5 3-oxoacid CoA-transferase
      K01027 OXCT; 3-oxoacid CoA-transferase [EC:2.8.3.5]
      K01028 scoA; 3-oxoacid CoA-transferase subunit A [EC:2.8.3.5]
      K01029 scoB; 3-oxoacid CoA-transferase subunit B [EC:2.8.3.5]
    2.8.3.6 3-oxoadipate CoA-transferase
      K01031 pcaI; 3-oxoadipate CoA-transferase, alpha subunit [EC:2.8.3.6]
      K01032 pcaJ; 3-oxoadipate CoA-transferase, beta subunit [EC:2.8.3.6]
    2.8.3.8 acetate CoA-transferase
      K01034 atoD; acetate CoA/acetoacetate CoA-transferase alpha subunit [EC:2.8.3.8 2.8.3.9]
      K01035 atoA; acetate CoA/acetoacetate CoA-transferase beta subunit [EC:2.8.3.8 2.8.3.9]
      K19709 ydiF; acetate CoA-transferase [EC:2.8.3.8]
    2.8.3.9 butyrate---acetoacetate CoA-transferase
      K01034 atoD; acetate CoA/acetoacetate CoA-transferase alpha subunit [EC:2.8.3.8 2.8.3.9]
      K01035 atoA; acetate CoA/acetoacetate CoA-transferase beta subunit [EC:2.8.3.8 2.8.3.9]
    2.8.3.10 citrate CoA-transferase
      K01643 citF; citrate lyase subunit alpha / citrate CoA-transferase [EC:2.8.3.10]
    2.8.3.11 citramalate CoA-transferase
    2.8.3.12 glutaconate CoA-transferase
      K01039 gctA; glutaconate CoA-transferase, subunit A [EC:2.8.3.12]
      K01040 gctB; glutaconate CoA-transferase, subunit B [EC:2.8.3.12]
    2.8.3.13 succinate---hydroxymethylglutarate CoA-transferase
      K18703 SUGCT; succinate---hydroxymethylglutarate CoA-transferase [EC:2.8.3.13]
    2.8.3.14 5-hydroxypentanoate CoA-transferase
    2.8.3.15 succinyl-CoA:(R)-benzylsuccinate CoA-transferase
      K07543 bbsE; benzylsuccinate CoA-transferase BbsE subunit [EC:2.8.3.15]
      K07544 bbsF; benzylsuccinate CoA-transferase BbsF subunit [EC:2.8.3.15]
    2.8.3.16 formyl-CoA transferase
      K07749 frc; formyl-CoA transferase [EC:2.8.3.16]
    2.8.3.17 3-(aryl)acryloyl-CoA:(R)-3-(aryl)lactate CoA-transferase
      K13607 fldA; cinnamoyl-CoA:phenyllactate CoA-transferase [EC:2.8.3.17]
    2.8.3.18 succinyl-CoA:acetate CoA-transferase
      K18118 aarC, cat1; succinyl-CoA:acetate CoA-transferase [EC:2.8.3.18]
    2.8.3.19 CoA:oxalate CoA-transferase
      K18702 uctC; CoA:oxalate CoA-transferase [EC:2.8.3.19]
    2.8.3.20 succinyl-CoA---D-citramalate CoA-transferase
      K18313 sct; succinyl-CoA---D-citramalate CoA-transferase [EC:2.8.3.20]
    2.8.3.21 L-carnitine CoA-transferase
      K08298 caiB; L-carnitine CoA-transferase [EC:2.8.3.21]
    2.8.3.22 succinyl-CoA---L-malate CoA-transferase
      K14471 smtA1; succinyl-CoA:(S)-malate CoA-transferase subunit A [EC:2.8.3.22]
      K14472 smtB; succinyl-CoA:(S)-malate CoA-transferase subunit B [EC:2.8.3.22]
      K18289 ict-P; itaconate CoA-transferase [EC:2.8.3.- 2.8.3.22]
    2.8.3.23 caffeate CoA-transferase
    2.8.3.24 (R)-2-hydroxy-4-methylpentanoate CoA-transferase
